Text mining of the figure suggests these Homo sapiens genes: MAF, TRA, HRK

Caption: Apoptosis signaling pathway in Huh7 cells treated with FO. Expression changes of target genes are mapped by colors: red color marks increased genes; green color marks decreased genes.
Paper: N-trans-Feruloyloctopamine Wakes Up BBC3, DDIT3, CDKN1A, and NOXA Signals to Accelerate HCC Cell Apoptosis. Bin Ma, et al. Anal Cell Pathol (Amst). 2021;2021:1560307. PMC8166497, F5
Pathway figure: N-trans-Feruloyloctopamine Wakes Up BBC3, DDIT3, CDKN1A, and NOXA Signals to Accelerate HCC Cell Apoptosis
